1,2-Dimethylhydrazine (part 2 of 21)
Mus musculus, Comparative Toxicogenomics Database, MeSH D019813

- Tlcd4, Tle4, Tlk1, Tlr1, Tlr3, Tlr4, Tlr5, Tlr6, Tlr9, Tm2d1, Tm2d2, Tm4sf1, Tm4sf20, Tm6sf2, Tm9sf1, Tm9sf2, Tm9sf3, Tma7, Tmbim4, Tmc2, Tmc5, Tmc6, Tmc7, Tmc8, Tmcc1, Tmco1, Slc9d1, Tmco4, Tmco6, Tango6, Tmed10, Tmed5, Tmed7, Tmem106a, Tmem106b, Tmem107, Tmem117, Tmem125, Tmem126a, Tmem126b, Tmem128, Tmem134, Tmem135, Tmem139, Tmem140, Tmem147, Tmem14a, Tmem14c, Tmem151a, Tmem161b, Tmem165, Tmem167, Tmem168, Tmem170, Tmem171, Tmem174, Tmem179b, Tmem18, Tmem184b, Tmem19, Tmem198, Tmem202, Tmem210, Tmem217, Tmem218, Gprasp3, Tmem245, Pgap4, Tmem25, Tmem255a, Cdc50a, Cdc50b, Tmem33, Tmem35a, Tmem37, Tmem39a, Tmem41a, Tmem41b, Tmem45b, Rxylt1, Tmem50a, Tmem50b, Tmem52, Tmem53, Pip4p2, Tmem59, Tmem60, Tmem62, Tmem63a, Tmem65, Tmem67, Tmem68, Tmem69, Tmem70, Mymk, Tmem98, Tmem9b, Tmigd1, Tmlhe, Tmod3, Tmprss4, Tmsb15l, Tmsb4x, Tmtc4, Tmx1, Tmx3, Tmx4, Tnfaip3, Tnfaip6, Tnfrsf14, Tnfrsf21, Tnfsf10, Tnfsf13b, Tnip1, Tnip3, Tnks, Tnks2, Tnpo1, Tnrc6a, Tnrc6b, Tns4, Tob1, Tollip, Tom1l1, Tom1l2, Tomm20, Tomm70a, Top1, Top2b, Topors, Tor1aip2, Tox, Tox3, Tox4, Tpcn1, Tpcn2, Tpd52l1, Tph1, Tpk1, Tpmt, Tpp1, Tpp2, Tprg1l, Tpsg1, Tpst2, Tra2b, Traf6, Trak1, Tram2, Trank1 (PMID 22206623)
- Trappc2, Trappc2l, Trappc6b, Trappc8, Trappc9, Trdmt1, Trgv2, Trim17, Trim2, Trim21, Trim23, Trim24, Trim25, Trim26, Trim36, Trim37, Trim39, Trim41, Trim46, Trim6, Trim62, Trim9, Trio, Triobp, Trip11, Trip12, Trip4, Trmt10c, Trmt2b, Trmt5, Ro60, Trp53inp2, Trpc1, Trpm5, Trpm7, Trpv3, Trub1, Tsc22d1, Tsc22d3, Tsga10, Tsix, Tsn, Tspan1, Tspan12, Tspan13, Tspan17, Tspan3, Tspan6, Tspan7, Tspan8, Tspoap1, Tspyl1, Tspyl2, Tsr2, Tssk6, Tst, Ttbk2, Ttc14, Ttc19, Ttc23, Ttc32, Ttc33, Emc2, Ttc39a, Ttc39b, Ttc9c, Ttll6, Ttn, Ttpa, Ttyh3, Tubb2b, Tubb3, Tubgcp3, Tubgcp5, Tug1, Tulp4, Tusc1, Tusc3, Tut4, Tvp23b, Txk, Txlng, Txndc16, Txndc9, Txnip, Txnl1, Txnrd3, Tyms, Tyw3, U90926, Uba3, Uba7, Ube2a, Ube2b, Ube2d2a, Ube2d3, Ube2e1, Ube2e2, Ube2e3, Ube2g1, Ube2k, Ube2v2, Ube2w, Ube3a, Ube3b, Ube3c, Ubfd1, Ubiad1, Ubl3, Ubl4a, Ubl5, Ubr2, Ubr3, Ubtd2, Ubxn1, Ubxn2a, Ubxn2b, Ubxn7, Uchl5, Ufc1, Ufm1, Ufsp2, Ugcg, Ugdh, Uggt2, Ugp2, Ugt1a6b, Ugt2b35, Ugt2b36, Ugt2b37, Ugt2b38, Ugt2b5, Ugt3a2, Ugt8a, Uhmk1, Uimc1, Ulk2, Ulk3, Umod, Umps, Unc13a, Unc50, Unc5c, Unc79, Unc93a, Unc93b1, Ung, Unkl, Uox, Upb1 (PMID 22206623)
- Upf3a, Upk1a, Upk1b, Uqcc1, Uqcr10, Uqcr11, Uqcrb, Uqcrc1, Uqcrc2, Uqcrfs1, Uqcrh, Uroc1, Urod, Ush1c, Usp1, Usp14, Usp16, Usp2, Usp25, Usp28, Usp3, Usp32, Usp33, Usp34, Usp45, Usp46, Usp48, Usp49, Usp53, Usp54, Usp6nl, Usp7, Usp8, Usp9x, Utp11, Utp23, Cdh23, Vamp3, Vamp4, Vamp7, Vapa, Vapb, Vav3, Vbp1, Vcpip1, Vdac1, Vdac2, Vdac3, Vdr, Vegfa, Vegfd, Vezf1, Vil1, Vkorc1, Vldlr, Vma21, Vmn1r185, Vmn1r201, Vmn1r206, Vmn1r225, Vmn1r237, Vmn1r41, Vmn1r42, Vmn1r47, Vmn1r51, Vmn1r56, Vmn1r79, Vmn1r80, Vmn1r89, Vmn1r-ps103, Vmn2r59, Vmn2r61, Vmn2r89, Vmn2r90, Vnn1, Vps13a, Vps13b, Vps13d, Vps26a, Vps28, Vps33b, Vps35, Vps36, Vps41, Vps4b, Vps50, Vps53, Vps54, Vrk3, Vsig10, Vsig2, Vstm2a, Vwa5b2, Wapl, Wars2, Wasl, Wbp1, Wbp11, Wbp2, Wdfy1, Wdfy3, Wdr19, Wdr20, Wdr26, Wdr37, Wdr44, Wdr47, Wdr7, Wdr82, Wfdc2, Wfdc3, Wipf3, Wls, Wnk1, Wnt1, Wnt9b, Wrnip1, Wsb1, Wtap, Wwc1, Wwox, Wwp1, Wwp2, Xcl1, Xcr1, Xiap, Xist, Xkr5, Xkr8, Xpr1, Xrcc4, Xrn1, Xylt1, Ybey, Ybx1, Ybx2, Yeats4, Yes1, Yipf4, Yipf5, Yipf6, Yod1, Ypel5, Ythdc1, Ythdc2, Ythdf2, Ythdf3, Ywhae, Yy1, Yy2 (PMID 22206623)
- Zbed4, Zbtb1, Zbtb10, Zbtb18, Zbtb20, Zbtb26, Zbtb33, Zbtb34, Zbtb4, Zbtb43, Zbtb44, Zbtb6, Zbtb8a, Zbtb8os, Zc2hc1a, Zc2hc1c, Zc3h6, Zc3hav1l, Zcchc10, Tut7, Zcchc7, Zcchc8, Zcchc9, Zdhhc17, Zdhhc19, Zdhhc20, Zdhhc21, Zdhhc9, Zeb2, Zfand1, Zfand2a, Zfand5, Zfhx2, Zfp11, Zfp119a, Zfp119b, Zfp120, Zbtb35, Zfp143, Zfp148, Zfp157, Zfp160, Zfp169, Zfp182, Zfp189, Zfp2, Zfp207, Zfp229, Zfp235, Zfp236, Zfp239, Zfp251, Zfp26, Zfp266, Zfp273, Zfp277, Zfp280c, Zfp280d, Zfp287, Zfp292, Zfp30, Zfp326, Zfp329, Noazfp, Zfp354a, Zfp354b, Zfp36l1, Zfp37, Zfp383, Zfp385a, Zfp385b, Zfp386, Zfp39, Zfp398, Zfp40, Zfp407, Zfp41, Zfp410, Zfp414, Zfp418, Zfp422, Zfp429, Zfp433, Zfp451, Zfp455, Zfp459, Zfp462, Zfp467, Zfp472, Zfp473, Zfp51, Zfp512, Zfp516, Zfp518a, Zfp52, Zfp53, Zfp558, Zfp560, Zfp574, Zfp58, Zfp592, Zfp595, Zfp60, Zfp606, Zfp62, Zfp644, Zfp654, Zfp655, Zfp661, Zfp667, Zfp672, Zfp677, Zfp68, Zfp691, Zfp704, Zfp706, Zfp708, Zfp709, Zfp710, Zfp712, Zfp715, Zfp72, Zfp729b, Zfp74, Zfp740, Zfp748, Zfp758, Zfp759, Zfp763, Zfp768, Zfp770, Zfp773, Zfp784, Zfp786, Zfp787, Zfp788, Zfp799, Zfp800, Zfp809, Zfp81, Zfp810, Zfp820, Zfp825, Zfp830, Zfp846, Zfp866, Zfp867, Zfp87, Zfp871, Zfp874b (PMID 22206623)
- Zfp879, Zfp91, Zfp934, Zfp935, Zfp938, Zfp943, Zfp944, Zfp945, Zfp947, Zfp948, Zfp950, Zfp951, Zfp952, Zfp955a, Zfp955b, Zfp959, Zfp960, Zfp97, Zfpl1, Zfpm2, Zfr, Zftraf1, Zfx, Zfyve1, Zfyve16, Zfyve21, Zfyve27, Zfyve9, Zg16, Zhx1, Zkscan1, Zkscan4, Zmpste24, Zmym2, Zmym5, Zmynd12, Znrf3, Zranb1, Zrsr2-ps1, Zscan22, Zscan29, Zswim6, Zup1, Zw10, Zxdb, Zxdc, Zzef1, Zzz3 (PMID 22206623)
- Cdkn1a, Met, Serpinb5 (PMID 26388957)

1,2-Dimethylhydrazine results in increased expression of mRNA:
- A1cf, Aamp, Aars1, Aars2, Aarsd1, Aatf, Aatk, Abca2, Abca3, Abcb8, Abcc1, Abcc4, Abcd1, Abcd4, Abcf1, Abcf2, Abcf3, Abhd12, Abhd14a, Abhd15, Abhd8, Abl1, Ablim1, Abt1, Acads, Acap1, Ache, Acin1, Ackr2, Acly, Acod1, Acp2, Acsbg1, Acsl5, Acta1, Acta2, Actb, Actc1, Actg1, Actg2, Actn1, Actr1b, Actr8, Acvrl1, Acy1, Ada, Adam10, Adam15, Adam17, Adam23, Adam6b, Adam8, Adamts1, Adamts14, Adamts3, Adamts7, Adamts8, Adar, Adarb1, Adcy4, Adcy5, Adcy7, Adcy9, Adcyap1r1, Add1, Adgrf1, Adgrg3, Adgrg6, Adnp, Adprs, Adra2b, Adrm1, Adsl, Aebp2, Aen, Afap1l1, Afg1l, Afg3l1, Afg3l2, Agap3, Agpat1, Agpat2, Ahdc1, Ahi1, Ahnak, Aida, Aif1, Aif1l, Aifm1, Aip, Ajap1, Ak2, Akap1, Akap6, Akap8l, Akna, Akr1a1, Akr1b10, Akr1c21, Akr7a5, Akt1s1, Akt2, Akt3, Aktip, Alb, Aldh16a1, Aldh1a3, Aldh1b1, Aldh2, Alg12, Alg8, Alkbh2, Alkbh3, Alms1, Alox12, Alyref2, Amigo1, Anapc2, Anapc5, Ang2, Ang4, Angpt2, Angptl6, Ank1, Ankle1, Ankrd13b, Ankrd16, Ankrd23, Ankrd26, Ankrd54, Anks3, Anln, Ano6, Anp32e, Antxr1, Anxa2, Anxa6, Anxa8, Aoah, Aoc2, Ap2a1, Ap2a2, Ap2s1, Ap3b2, Ap3m2, Apcdd1, Apex1, Aph1a, Apln, Aplp2 (PMID 22206623)
- Apobec2, Apobec3, Apobr, Apoc2, Apol7c, Aprt, Arc, Myc, Areg, Arf2, Arf5, Arf6, Arfgap1, Arfgap2, Arfgef2, Arfrp1, Arhgap1, Arhgap22, Arhgap25, Arhgap27, Arhgap30, Arhgap32, Arhgap33, Arhgap4, Arhgap44, Arhgap45, Arhgap9, Arhgdib, Arhgdig, Arhgef1, Arhgef10l, Arhgef17, Arhgef25, Arhgef40, Arid5a, Arid5b, Arih2, Arl2, Arl3, Arl4c, Arl5a, Arl5c, Arl6ip4, Armc7, Armc9, Armcx2, Armcx4, Arpc1b, Arpc2, Arpc3, Arpc4, Arrdc2, Arvcf, Asb2, Ascc1, Ascc2, Ascl3, Ash2l, Asl, Asprv1, Aspscr1, Asrgl1, Ass1, Atad3a, Atat1, Atcay, Atf3, Atf4, Atf5, Atf6b, Atg16l2, Atg2a, Atg4b, Atl3, Atoh8, Atp10a, Atp10d, Atp1a3, Atp1b3, Atp2a2, Atp5f1b, Atp6ap1, Atp6v0a1, Atp6v0e2, Atp6v1b2, Atp8b2, Atp9a, Atrx, Rad54l, Aup1, Aven, Avil, Axin1, Axl, B3gat3, Qtgal, B4galnt4, B4galt2, B4galt6, B9d2, Bag2, Bahd1, Baiap2, Baiap2l1, Bambi, Banf1, Bank1, Batf, Batf3, Bax, Baz1a, Baz1b, Bcam, Bcas2, Bcat2, Bcl2a1b, Bcl2a1c, Bcl2l12, Bcl2l15, Bcl6, Bcl7b, Bcl7c, Bcl9, Bcl9l, Bcor, Bean1, Bend5, Bex1, Bfsp2, Bgn, Bhlha15, Bicdl2, Bin1, Birc2, Bmal1, Bmf, Bmp1, Bmp4, Bmp7, Bms1, Boc, Bok, Borcs5, Bpgm, Bpifb5, Bpifb6, Brap, Brd3, Brd4, Brd7, Brd8, Brd9 (PMID 22206623)
- Brf1, Bri3bp, Brms1, Bscl2, Bsg, Bst1, Bst2, Btk, Btrc, Bub1b, Bud31, Bysl, Bzw2, C1qa, C1qb, C1qc, C1qtnf1, C1qtnf2, C1qtnf5, C1qtnf7, C1qtnf9, C1rb, C1rl, C1s1, C2cd2, C2cd4b, C2cd4c, C4b, C87436, Cacna1h, Cacna1s, Cacna2d1, Cacnb1, Cacng2, Cadm1, Cadm3, Cadps, Calb2, Calcoco1, Cald1, Calr, Camk1, Camkk1, Camkk2, Cand2, Cant1, Cap1, Capg, Capn2, Capns1, Ca15, Card10, Card11, Card14, Carm1, Cars1, Cars2, Cartpt, Casc3, Casp3, Casq2, Cav3, Cbfa2t3, Cblc, Cbx7, Cby1, Cc2d1a, Ccdc102a, Vma22, Ccdc120, Ccdc136, Ccdc149, Ccdc157, Ccdc18, Ccdc25, Ccdc28a, Ccdc3, Ccdc33, Ccdc59, Ccdc69, Ccdc77, Ccdc85b, Ccdc86, Ccdc88b, Ccdc9, Ccdc91, Ccdc92, Ccin, Ccl17, Ccl19, Ccl2, Ccl21a, Ccl24, Ccl25, Ccl27a, Ccl7, Ccm2, Ccn1, Ccn2, Ccnd1, Ccnd2, Ccnd3, Ccnf, Ccnk, Ccnl1, Ccnl2, Ccr6, Cct2, Cct3, Cct6a, Cd109, Cd164l2, Cd177, Cd19, Cd2, Cd22, Cd244a, Cd27, Cd276, Cd2bp2, Cd300a, Cd37, Cd3d, Cd40, Cd44, Cd48, Cd5, Cd52, Cd53, Cd55, Cd59a, Cd6, Cd68, Cd72, Cd74, Cd79a, Cd79b, Cd84, Cd86, Cd93, Cd99, Cd99l2, Cdadc1, Cdan1, Cdc123, Cdc16, Cdc34, Cdc42bpb, Cdc42bpg, Cdc42ep1 (PMID 22206623)
- Cdc42ep5, Cdc42se1, Cdc45, Cdc7, Cdca2, Cdca3, Cdca4, Cdca5, Cdca7l, Cdh13, Cdh3, Cdh5, Cdk1, Cdk10, Cdk17, Cdk2, Cdk20, Cdk2ap1, Cdk4, Cdk5, Cdk5r1, Cdk5rap3, Cdk8, Cdr2, Cdr2l, Cdx1, Cdyl2, Cebpa, Cebpb, Cebpz, Hdhd5, Celf2, Celf4, Cenpb, Cenpe, Cenph, Cenpm, Cenpn, Cenpt, Cep78, Cerk, Cfap36, Cfl1, Cfp, Cgrrf1, Chaf1a, Champ1, Chd1, Chd1l, Chd2, Chd3, Chd4, Chek2, Chi3l1, Chid1, Chl1, Chmp3, Chmp6, Chrac1, Chrm4, Chrnb1, Chrnd, Chrne, Chst10, Chst12, Chst3, Chst7, Chsy1, Chtf18, Chtf8, Cibar1, Cilp, Cimap1a, Cinp, Cit, Cited1, Ckap4, Ckap5, Ckb, Cks1b, Clasp2, CLCA4, Clcn6, Clcn7, Cldn13, Cldn4, Cldn5, Clec2d, Clec4a2, Clip2, Clip3, Clk2, Clk3, Clstn2, Clu, Ift38, Cma1, Cmtm5, Cmtm7, Cmtr2, Cndp2, Cngb1, Cnn1, Cnn2, Cnnm3, Cnot10, Cnot3, Cnot9, Cnp, Cnpy4, Cnr2, Cntn1, Cntrob, Cog8, Col11a2, Col12a1, Col15a1, Col16a1, Col17a1, Col18a1, Col1a1, Col1a2, Col22a1, Col23a1, Col27a1, Col4a1, Col4a2, Col5a2, Col5a3, Col6a2, Col6a3, Col6a4, Col7a1, Colec10, Comp, Copg1, Cops3, Cops5, Cops8, Copz2, Coro1a, Coro2b, Cort, Cox10, Cox17, mt-Co2, Cox7a2l, Cp, Cpa2, Cpa3 (PMID 22206623)
- Cpeb1, Cpne5, Cpsf1, Cpsf3, Cpt1b, Cpt1c, Cptp, Cpxm1, Cpxm2, Crcp, Creb3l1, Creb3l2, Creld1, Crem, Crip2, Crlf1, Crlf2, Cry1, Cryab, Csdc2, Csf1, Csf1r, Csf2rb, Csf2rb2, Csk, Csl, Csnk1d, Csnk1g2, Cspg4, Csrp1, Cst7, Ctbp2, Ctdp1, Ctla2a, Ctla2b, Ctnnbl1, Ctnnd1, Ctps1, Ctr9, Ctsd, Ctsz, Ctu2, Ctxn1, Ctxn3, Cul4a, Cul7, Cux1, Cwc22, Cwc27, Cxcl13, Cxcl14, Cxcl16, Cxcr4, Cxcr5, Cyb561d1, Cyb5r1, Cyba, Cyfip2, Cyp2c37, Cyp4a10, Cyp4f16, Cyp4f18, Cyp7b1, Cyth2, Cyth4, D16Ertd472e, D17H6S56E-5, D1Pas1, Dag1, Dalrd3, Dapk3, Ackr1, Dazap1, Dbf4, Dbn1, Dbndd1, Dbndd2, Dbnl, Dbr1, Dcaf1, Dcaf12l1, Dcaf12l2, Dcaf15, Dcakd, Dchs1, Dctd, Dctn2, Dctn5, Dda1, Ddah2, Ddb1, Ddhd1, Ddhd2, Ddit4l, Ddrgk1, Ddx1, Ddx19a, Ddx21, Ddx24, Ddx28, Ddx39b, Ddx41, Ddx46, Ddx49, Ddx55, Deaf1, Dedd, Def6, Defa20, Defa-rs2, Dennd1c, Dennd4b, Dennd5a, Dennd6b, Derl3, Des, Desi1, Dgcr2, Dgkz, Dhrs1, Dhrs4, Dhx16, Dhx29, Dhx33, Dhx34, Dhx37, Dhx38, Dhx58, Dhx8, Diablo, Dicer1, Utp25, Dio3os, Dis3, Dis3l2, Dkk3, Dlg5, Dlgap4, Dlk1, Dlst, Dlx6os2, Dmkn, Dmpk, Dmrt3, Dmtn, Dmwd, Dna2, Dnah2, Dnai1, Dnaja3 (PMID 22206623)
- Dnajb2, Dnajb5, Dnajc16, Dnajc17, Dnajc18, Dnajc2, Dnajc25, Dnajc27, Dnajc5, Dnajc9, Dnase1l3, Dnase2a, Dnm1, Dnm2, Dnmt1, Dnmt3a, Doc2g, Dock10, Dock7, Dok1, Dok2, Dok3, Cbarp, Dpcd, Dph2, Dpp7, Dppa2, Dpt, Dpy19l1, Dpysl3, Dqx1, Dram1, Drap1, Drg2, Drgx, Drosha, Dsg3, Dstyk, Dtnb, Dtnbp1, Dtx1, Dtx3, Duox2, Dus4l, Dusp14, Dusp2, Dusp22, Dusp3, Dusp4, Dusp7, Dusp8, Dvl1, Dync2i2, Dyrk3, Dysf, E2f1, E2f2, E2f3, E4f1, Eaf2, Ears2, Ecd, Ecm1, Ecscr, Edc3, Edem2, Ednra, Eef1a1, Eef1d, Eef2, Eef2kmt, Eefsec, Efemp2, Efna3, Efna4, Eftud2, Egfl7, Ehd2, Ehd3, Eid2, Eif2b4, Eif2b5, Eif2d, Eif3b, Eif3i, Eif4a1, Eif4a3, Eif4b, Eif4e2, Eif4e3, Eif4g1, Eif5a, Eif5a2, Eif5b, Elac1, Elac2, Elavl4, Elk3, Elmo1, Elmo2, Elp2, Emb, Emc8, Emilin1, Emilin2, Eml1, Eml4, Eml5, Emp3, Enah, Eng, Engase, Eno1, Eno2, Enoph1, Enpp2, Ensa, Entpd1, Entpd3, Entpd6, Epb41l2, Epha7, Ephb2, Ephx1, Epn2, Eprs1, Eps8l1, Eps8l2, Erbb2, Ercc1, Ercc3, Ercc5, Ercc6l, Erdr1x, Ereg, Erfe, Eri1, Eri3, Ern1, Ern2, Ero1b, Esam, Esf1, Esm1, Espl1, Espn, Esyt1, Ets1, Ets2, Etv4 (PMID 22206623)
- Etv5, Etv6, Eva1b, Evc, Evc2, Evi2b, Evl, Ewsr1, Exoc3l2, Exoc4, Exoc7, Exosc10, Exosc4, Exosc7, Ext1, Extl3, Ezh1, Faah, Fads1, Fads3, Faf2, Fah, Otulinl, Fam110a, Fam110b, Fam110d, Fam111a, Tcaf2, Niban2, Fam131a, Fam133b, Retreg3, Fam168a, Fam169b, Fam171a2, Atpsckmt, Abraxas1, Fam204a, Fam20a, Calhm5, Fam3d, Tent5b, Fam50a, Fam53a, Fam53b, Pimreg, Ripor2, Dipk1b, Fam72a, Lratd1, Fam89b, Fancd2, Farsa, Farsb, Fasn, Fastkd2, Fat4, Fbln7, Fbxl17, Fbxl22, Fbxl7, Fbxo22, Fbxo28, Fbxw2, Fbxw5, Fbxw7, Fbxw9, Fcer1a, Fcer2a, Fcgr1, Fcgr2b, Fcgr3, Fcho1, Fcmr, Fcrl2, Fcrla, Fdps, Fdx2, Fen1, Fer1l4, Fermt1, Fermt2, Fes, Ffar2, Fgd2, Fgd5, Fgf1, Fgf18, Fgfr1, Fgfr1op2, Fgfr4, Fhod1, Fkbp10, Fkbp11, Fkbp2, Fkbp4, Fkbp5, Fkbp8, Fli1, Flna, Flnc, Flot2, Flt1, Flt3l, Flywch1, Fmnl3, Fn1, Fnbp1, Fosl1, Foxc1, Foxc2, Foxk1, Foxk2, Foxm1, Frmd5, Frmd6, Frmpd1, Frzb, Fscn1, Fsd1l, Fstl1, Fstl3, Ftsj1, Ftsj3, Fuca1, Fus, Fut2, Fut8, Fxr2, Fxyd1, Fxyd5, Fzd10, Fzd2, Fzd8, Fzd9, Gaa, Gab3, Gabpb1, Gabrr1, Gadd45gip1, Gal, Galm, Galns, Galnt1, Galnt16, Galnt2, Galnt6, Galr2, Gar1, Garin5a (PMID 22206623)
- Garnl3, Gart, Gas5, Drc4, Gata2, Gatad2a, Castor2, Gba1, Gbf1, Gbp6, Gbp9, Gcgr, Gch1, Gcn1, Gcnt1, Gcnt2, Gdf15, Gdi1, Gdpd5, Gemin5, Gemin6, Gen1, Get3, Gfer, Gfm1, Gfod2, Gga1, Gga2, Ggt5, Ggt7, Ghdc, Gigyf1, Gimap1, Gimap3, Gimap4, Gimap5, Gimap6, Gimap9, Gins1, Gins2, Git1, Git2, Gjb1, Gjb4, Gjc1, Gkap1, Glb1, Gle1, Glg1, Gli3, Glipr1, Glipr2, Gls2, Nop53, Glul, Gmfg, Gmip, Gmpr2, Gna12, Gnai1, Gnai2, Gnao1, Gnas, Gnb1, Gnb2, Gne, Gng2, Gng3, Gnl1, Gnl2, Gnl3, Golgb1, Gorasp2, Gosr2, Gpaa1, Gpat4, Gpbp1l1, Gpc1, Gpn1, Gpn2, Gpr108, Gpr137, Gpr171, Gpr18, Ackr5, Gpr183, Gpr35, Gpr4, Gpr65, Gpr85, Gps2, Gpsm3, Gpx2, Gpx2-ps1, Gpx3, Gpx7, Gramd1a, Grap, Grb10, Grb14, Grik5, Grk2, Grk6, Grn, Grp, Grwd1, Gsc2, Gsdmcl-ps, Gsk3b, Gss, Gsta4, Gtf2i, Gtf2ird1, Gtf2ird2, Gtf3c2, Gtpbp3, Gtpbp4, Gtpbp6, Guk1, Gypc, Gys1, H13, H1f0, H1f1, H1f4, H1f5, H2-Aa, H2-Ab1, H2ac4, H2-D4, H2-DMa, H2-DMb1, H2-Ea, H2-Eb1, H2-M3, H2-Oa, H2-Ob, H2-Q10, H2-Q2, H2-Q5, H2-Q7, H2-Q8, H2-T22, H2-T23, H3c1, H60a, Habp4, Hand1, Hars1, Has2 (PMID 22206623)
- Haus5, Haus7, Havcr2, Hbegf, Hcar2, Hcfc1, Hck, Hcls1, Hcrtr1, Hdac3, Hdac4, Hdgf, Hdgfl2, Heatr1, Heatr3, Hemk1, Hes5, Hes6, Hey1, Hgh1, Hgs, Hhex, Hip1, Hip1r, H2ac10, H2ac13, Hivep1, Hk1, Hk3, Hltf, Hmg20b, Hmgb1-rs17, Hmgb2, Hmgcll1, Hmgcr, Hmgcs2, Hmgxb4, Hmx3, Hnf1b, Hnrnpa1, Hnrnpa3, Hoxa11, Hoxa13, Hoxa3, Hoxa9, Hoxb13, Hpcal4, Hpn, Hps1, Hras, Hs3st3b1, Hsd17b12, Hsd17b8, Hsdl1, Hsh2d, Hsp90aa1, Hsp90ab1, Hspa12b, Hspa13, Hspa1b, Hspa2, Hspa4, Hspa5, Hspa8, Hspa9, Hspb1, Hspb2, Hspb6, Hspb7, Hspb8, Hspbp1, Hspd1, Hspg2, Hsph1, Htra1, Htt, Hvcn1, Iars1, Ica1, Icam2, Icmt, Icos, Id3, Idh2, Ier3, Ier5l, Iffo1, Ifi204, Ifi27l2a, Ifi35, Ifitm1, Ifitm2, Ifitm3, Ifitm6, Ifitm7, Ifna9, Ifnar2, Ifrd2, Ift172, Ift20, Ift22, Ift57, Ift81, Igf1, Igfbp2, Igfbp3, Igfbp4, Igfbp5, Igfbp7, Ighg3, Ighm, Igh-V3660, Igh-VJ558, Iglv1, Igsf6, Igsf9, Elp1, Ikbkb, Ikbke, Ikzf3, Il10ra, Il11, Il16, Il17d, Il17ra, Il17rc, Il1b, Il1r2, Il1rl1, Il1rn, Il27ra, Il2rg, Il3ra, Il4i1, Il4ra, Il6st, Ilf2, Ilf3, Ilk, Ilkap, Ilrun, Impdh2, Ina, Incenp, Inf2, Ing1, Ing4, Inhbb, Ino80b, Inpp4a (PMID 22206623)
- Inpp5d, Inpp5e, Inpp5j, Insrr, Ints1, Ints2, Ints4, Ints5, Ipo11, Ipo5, Iqsec1, Irag1, Irag2, Irak1, Irf2bp1, Irf5, Irf7, Irf8, Irf9, Irgq, Irx4, Isg15, Islr, Ism1, Itga1, Itga3, Itga5, Itga6, Itga7, Itga8, Itga9, Itgae, Itgal, Itgb1, Itgb1bp1, Itgb2, Itgb3, Itgb6, Itgb7, Itgb8, Itih3, Itk, Itm2c, Itpk1, Itpripl1, Jag2, Jak3, Jakmip1, Jam2, Jaml, Jchain, Jdp2, Kdm8, Jmjd6, Jmy, Jph2, Jph4, Jpt1, Jrk, Ajuba, Jup, Kansl3, Kars1, Kat2a, Kat5, Kcna1, Kcnab2, Kcnb1, Kcnc3, Kcnip4, Kcnj10, Kcnj8, Kcnk3, Kcnk7, Kcnmb4, Kcnn1, Kcnn4, Kcnq1ot1, Kctd12b, Kctd3, Poglut2, Kdelr1, Kdelr2, Kdm6b, Khnyn, Khsrp, Kif11, Kif12, Kif13a, Kif18b, Kif1b, Kif23, Kif24, Kif2c, Kif3a, Kif3b, Kif3c, Kif4, Kif5a, Kif7, Kifap3, Kifc1, Kifc5b, Klc1, Klc3, Klf13, Klf7, Klf9, Klhdc10, Klhdc2, Klhdc4, Klhdc8a, Klhl18, Klhl23, Klhl30, Klhl42, Klra23, Kmo, Kmt5a, Kmt5c, Knstrn, Kpna2, Kri1, Krt13, Krt14, Krt15, Krt17, Krt23, Krt34, Krt36, Krt7, Kti12, Kynu, L1cam, L3mbtl2, Lactb, Lad1, Lag3, Lair1, Lama3, Lama5, Lamb1, Lamb2, Lamb3, Lamc2, Lancl1, Larp1, Larp6, Larp7, Cers2 (PMID 22206623)
- Lat, Lat2, Slc7a8, Lax1, Lbp, Lck, Lcmt1, Lcp1, Lcp2, Ldb1, Ldhd, Ldlrad4, Lef1, Leng1, Leng8, Lgals2, Lgals9, Lgi2, Lgi4, Lgr5, Lhfpl6, Lilra6, Pirb, Limd2, Limk1, Lims2, Lipe, Liph, Lix1l, Llph, Lmcd1, Lmf2, Lmna, Lmnb1, Lmnb2, Lmo2, Lmod1, Loxl2, Lpin1, Lpp, Lpxn, Lrch4, Lrfn4, Lrg1, Lrp10, Lrp5, Lrpprc, Lrrc1, Lrrc14, Lrrc20, Lrrc42, Lrrc49, Lrrc51, Lrrc59, Lrrn2, Lrsam1, Lsg1, Lsm11, Lsm12, Lsm2, Lsm6, Lsp1, Lst1, Lta, Ltb, Ltbp1, Ltbp2, Ltbp3, Ltbr, Ltk, Luc7l, Lxn, Ly6c1, Ly6d, Ly6i, Ly86, Ly9, Lyar, Lyl1, Lyn, Lypd3, Lysmd2, Lyz1, Lyz2, M1ap, Mab21l2, Macc1, Macf1, Macroh2a1, Mad1l1, Maea, Mafg, Maged2, Mageh1, Magi2, Mak16, Mamdc4, Man2a2, Map1s, Map2k5, Map3k10, Map3k5, Map3k7, Map4k1, Map4k2, Map4k4, Map7d1, Mapk3, Mapk9, Mapkapk2, Mapkapk5, Mapt, Marchf1, Marchf2, Marchf3, Marcksl1, Mark2, Mark3, Mars1, Marveld1, Marveld2, Matk, Matn4, Mbd2, Mbd3, Mblac2, Mboat2, Mboat7, Mbtps1, Mcam, Mcat, Mccc2, Mcfd2, Mcm2, Mcm3, Mcpt4, Mcrip1, Mcrs1, Mcub, Mdga2, Mdk, Mdm4, Mdn1, Mecr, Med12, Med13l, Med16, Med27, Med31, Med8, Mef2b (PMID 22206623)
- Mef2c, Mefv, Meg3, Meis2, Meis3, Men1, Meox1, Mepce, Mesd, Metap1, Metrn, Mettl1, Mettl13, Mettl16, Mettl2, Mettl25b, Mettl3, Mettl6, Mex3d, Mfap2, Mfap4, Mfge8, Mfsd2a, Slc61a1, Mgat1, Mgl2, Mgp, Mia2, Mia3, Mib2, Mical1, Mical3, Micall2, Mief2, Miox, Mki67, Mkrn2, Mlf2, Mlh3, Mmp10, Mmp11, Mmp13, Mmp14, Mmp15, Mmp23, Mmp7, Mmrn2, Mob3c, Mogs, Mok, Morc4, Mospd3, Mospd4, Moxd1, Mphosph10, Mphosph9, Mr1, Mrc2, Mre11a, Mrgprf, Mrm3, Mrpl12, Mrpl19, Mrpl2, Mrpl28, Mrpl32, Mrpl37, Mrpl38, Mrpl4, Mrpl40, Mrpl45, Mrps2, Mrps26, Mrps27, Mrps30, Mrps35, Mrps5, Mrps7, Mrto4, Ms4a1, Ms4a10, Ms4a4b, Ms4a6c, Ms4a6d, Msh5, Msl1, Msn, Msr1, Mst1, Msto1, Mt3, Mt4, Mta2, Mtap, Mtg2, Mthfd1, Mthfd2, Mtif2, Mtif3, Muc13, Muc17, Muc4, Mus81, Mustn1, Mutyh, Mvd, Mvk, Mvp, Mxd3, Mxra8, Myadm, Mybbp1a, Mybl2, Mybpc2, Mydgf, Myg1, Myh10, Myh11, Myl1, Myl4, Myl7, Myl9, Mylk, Myo10, Myo18a, Myo1c, Myo1e, Myo1f, Myo1g, Myo5a, Myo7a, Myof, Myom1, N4bp3, Naa10, Naa80, Naaa, Nacad, Nacc1, Nacc2, Nagk, Naglu, Nalf1, Nanos1, Napa, Napg, Napsa, Nat10, Nat14, Nat9, Nav1 (PMID 22206623)
- Nbas, Nbeal2, Nbr1, Ncam1, Ncaph, Ncaph2, Ncbp1, Ncbp2, Ncf1, Ncf4, Nckap1, Nckap1l, Nckipsd, Nucleolin, Ncln, Ncoa5, Ncs1, Ncstn, Ndc80, Nde1, Nsmce3, Ndor1, Ndrg4, Ndufa10, Ndufs2, Ndufv2, Ndufv3, Nebl, Necap2, Nectin2, Nedd4, Neil1, Nek8, Nemf, Neto2, Neurl2, Neurog3, Nf2, Nfam1, Nfatc1, Nfe2l1, Nfil3, Nfix, Nfkb2, Nfkbid, Nfkbil1, Nfrkb, Nfx1, Nfyc, Ngrn, Nhp2, Nhsl3, Nisch, Nkain1, Nkd1, Nkd2, Nkpd1, Nktr, Nkx2-3, Nle1, Nlgn2, Nlrx1, Nme1, Nme4, Nme6, Nmt1, Nmu, Noa1, Nob1, Noc2l, Noc4l, Nol6, Nol8, Nol9, Nolc1, Nop14, Nop16, Nop56, Nos1, Nos3, Notch3, Notch4, Nox1, Noxa1, Npas2, Npc2, Npcd, Npepl1, Npepps, Nphp4, Npl, Npr2, Nptx2, Nr2c2ap, Nr4a2, Nrbp1, Nrdc, Nrp2, Nrros, Nrtn, Nrxn1, Nsg1, Nsmce2, Nsmf, Nsun5, Nt5c2, Ntaq1, Nthl1, Ntng1, Nuak1, Nub1, Nucb2, Nudcd3, Nudt1, Nudt16, Nudt18, Nudt3, Nudt5, Numb, Nup205, Nup42, Nup43, Nup50, Nup62, Nup88, Nup93, Nutf2, Nvl, Nxf1, Nxn, Nxnl2, Nxph3, Nxt1, Oas1a, Oas2, Oaz1, Oaz2, Ocstamp, Ogdh, Ogfod2, Ogfr, Ogfrl1, Olfm1, Olfml2b, Olfml3, Oma1, Onecut2, Opa3, Or13a27, Or2f1b (PMID 22206623)
- Or2y13, Or5a3, Or5p79, Orai1, LTO1, Orc1, Ormdl3, Os9, Osbpl10, Osmr, Otub1, Otud5, Oxsr1, P2rx2, P2rx4, P2ry10, P2ry13, P2ry14, P3h3, Pabpc1, Pabpn1, Pacs1, Pacsin1, Pacsin2, Pacsin3, Padi4, Pafah1b2, Pag1, Pappa, Paics, Pak1, Pkn1, Pald1, Pam, Paqr7, Parl, Parn, Parp1, Parp2, Parp8, Pars2, Parva, Parvg, Patz1, Pcbp3, Pcbp4, Pcdh12, Pcdh19, Pcdh7, Pcdhb18, Pcdhb5, Pced1a, Pced1b, Pcid2, Pcif1, Pck2, Pcnt, Pcnx1, Pcp2, Pcsk2, Pcsk6, Pcsk9, Pcyox1l, Pdcd1, Pde3b, Pde4b, Pde4c, Pde4dip, Pdgfrl, Pdia4, Pdia6, Pdlim2, Pdlim3, Pdlim7, Pdpn, Pds5a, Pdx1, Pdxdc1, Pdxp, Pea15a, Pebp1, Pecam1, Penk, Pes1, Pex10, Pex11g, Pex19, Pex26, Pex5, Pex5l, Pex6, Pfdn1, Pfdn2, Pfdn6, Pfn1, Pfn2, Pfpl, Pgbd5, Pgd, Pglyrp1, Phactr1, Phb2, Phc3, Phf14, Phf19, Phf21a, Phf3, Phf6, Phgdh, Phlda1, Phlda2, Phlda3, Phldb2, Phox2a, Pias4, Pibf1, Piezo1, Pif1, Pih1d1, Pik3c2a, Pik3ca, Pik3cg, Pik3r4, Pik3r5, Pik3r6, Pilra, Pilrb1, Pim1, Pim2, Pinx1, Pip4k2a, Pip4k2b, Pip5k1a, Pip5k1c, Pir, Pitpna, Pitpnb, Pitpnc1, Pkdcc, Pknox1, Pla2g12a, Pla2g15, Pla2g2a, Pla2g2d, Pla2g4b, Pla2g4c, Pla2g4f, Pla2g6, Pla2g7, Pla2r1, Plat, Plau (PMID 22206623)
- Plaur, Plcb3, Plcd3, Plcg2, Pld2, Pld4, Plec, Plek, Plek2, Plekha2, Plekha4, Plekha6, Plekha7, Plekhn1, Plekho1, Plekho2, Pln, Plod2, Plod3, Pltp, Plvap, Plxdc1, Plxnb1, Plxnb3, Plxnc1, Plxnd1, Pmepa1, Pml, Pmm1, Pnck, Pnkp, Pnliprp1, Pnliprp2, Pnp, Pnpla6, Poc1a, Podnl1, Pogk, Poglut1, Pola2, Pold1, Pold2, Pold4, Poldip2, Pole, Pole3, Poli, Polr1a, Polr1b, Rpa2, Polr1d, Polr1e, Polr1g, Polr2e, Polr2f, Polr3d, Polr3e, Pom121, Pomc, Pomgnt1, Pomt1, Pomt2, Pop1, Popdc1, Popdc2, Pou2af1, Pou2f2, Pou4f1, Plpp1, Pphln1, Ppib, Ppie, Ppm1e, Ppm1g, Ppm1j, Ppm1l, Ppm1m, Ppme1, Ppox, Ppp1r10, Ppp1r12c, Ppp1r13b, Ppp1r13l, Ppp1r14a, Ppp1r14b, Ppp1r16a, Ppp1r16b, Ppp1r18, Ppp1r1b, Ppp1r35, Ppp1r8, Ppp1r9b, Ppp2cb, Ppp2r1a, Ppp3cc, Ppp6r1, Pprc1, Ppt1, Npy4r, Pqbp1, Slc66a1, Praf2, Prag1, Pram1, Prcc, Prdm2, Prdm4, Prdm5, Prdm6, Prdx2, Preb, Prelid1, Prex1, Prickle1, Prkab2, Prkar1b, Prkar2a, Prkcb, Prkcd, Cavin3, Prkch, Prkcq, Prkd1, Prkdc, Prkg2, Prkrip1, Prmt1, Prmt5, Prmt7, Prnd, Procr, Prox1, Prpf19, Prpf31, Prpf38b, Prpf4, Prpf40b, Prpf8, Prrc2a, Prrx2, Prss12, Prss16, Prss27, Prss37, Prune1, Psap, Psapl1, Psat1, Psmc1, Psmc3, Psmc3ip (PMID 22206623)
- Psmc4, Psmc5, Psmd10, Psmd12, Psmd13, Psmd2, Psmd7, Psmd9, Psrc1, Pstpip1, Ptbp1, Ptcd2, Ptdss1, Ptdss2, Ptger1, Ptger2, Ptgir, Ptgs1, Ptgs2, Pth1r, Ptk2, Ptk2b, Ptk7, Ptma, Ptms, Ptn, Ptov1, Ptp4a3, Ptpa, Ptpn1, Ptpn14, Ptpn23, Ptprc, Ptprcap, Ptprh, Ptprm, Ptpro, Ptprz1, Cavin1, Puf60, Pum3, Pura, Purb, Pus1, Pwp2, Pwwp3a, Pxdn, Pycr1, Pycr2, Pygb, Pygo2, Qki, Qprt, Qtrt1, R3hcc1, R3hcc1l, R74862, Rab11b, Rab11fip5, Rab12, Rab20, Rab22a, Rab31, Rab38, Rab3il1, Rab40c, Rab4b, Rab5b, Rab7, Rab29, Rab8a, Rab9b, Rabggta, Rac2, Racgap1, Rack1, Rad18, Rad23a, Rad50, Rad51ap1, Rad52, Rad9a, Rai1, Ralgps2, Ramp2, Ramp3, Ranbp17, Ranbp3, Rangap1, Rarb, Rars1, Rasa3, Rasal1, Rasal3, Rasgef1a, Rasgrp1, Rasgrp2, Rasgrp3, Rasip1, Rasl11a, Rasl11b, Rasl12, Rassf5, Raver1, Raver2, Rbfa, Rbm15b, Rbm38, Rbm8a, Rbms3, Rbp1, Rbp7, Rbpms, Rc3h1, Rcc1, Rcl1, Rcn3, Rcor1, Rcor2, Rcsd1, Rdh10, Rdh13, Rdh19, Rec8, Recql4, Recql5, Reep1, Reg4, Rela, Rem2, Renbp, Reps1, Rexo1, Rfc3, Rfng, Rfx2, Rgl1, Rgl2, Rgma, Rgs1, Rgs12, Rgs14, Rgs19, Rgs3, Rgs4, Rgs5, Rhbdf1, Rhbdf2, Rhbdl3, Rhobtb2 (PMID 22206623)
- Rhod, Rhoh, Rhoj, Rhox5, Rictor, Rigi, Rilpl1, Rilpl2, Rin1, Rin3, Riok1, Rmnd1, Rmnd5b, Rn18s, Rnase6, Rnaseh2a, Rnd2, Rnf114, Rnf121, Rnf122, Rnf125, Rnf126, Rnf166, Rnf183, Rnf185, Rnf20, Rnf220, Rnf40, Rnf41, Rnf5, Rnf8, Rnh1, Rnmt, Robo1, Robo4, Rogdi, Rora, Rpain, Rpe, Rpgrip1, Rpl11, Rpl13a, Rpl19, Rpl24, Rpl4, Rpl9, Rpp25, Rprd1b, Rps11, Rps12, Rps19bp1, Rps2, Rps21, Rps27a, Rps3, Rps6kb2, Rps8, Rpsa, Rrad, Rrp1, Rrp7a, Rrp9, Rsf1, Rsl1d1, Rsph3a, Rtcb, Rtel1, Rtf1, Rtkn, Rtl6, Rtl8c, Rtn2, Rtn4, Rundc1, Runx1, Rusc2, Ruvbl1, Ruvbl2, Rxrb, Ryk, Ryr2, S100a11, S100a14, S100a16, S100a9, S100b, S1pr1, Sae1, Safb, Safb2, Sall2, Samd1, Samd14, Samd4b, Samd5, Sart1, Sash3, Satb1, Sbf1, Scaf1, Scaf11, Scamp4, Scarf1, Scg2, Schip1, Scly, Scmh1, Scn2b, Scube1, Scube2, Scx, Sdc1, Sdccag8, Sdf4, Sdk1, Fut2b, Sec13, Sec14l1, Sec16a, Sec24c, Sec61a1, Sectm1a, Sell, Selplg, Sema3f, Sema3g, Sema4c, Sema7a, Senp2, Senp3, Selenon, Septin4, Septin5, Selenow, Serpina1c, Serpina1d, Serpina3g, Serpine1, Serpinf1, Serpinh1, Sertad1, Set, Setd1a, Setd4, Setdb1, Sf3b3, Sf3b5, Sfi1, Sfmbt1, Sfn (PMID 22206623)
- Sfxn2, Sgo1, Sgsm1, Sgsm3, Sh2d2a, Sh2d5, Sh3bgr, Sh3bp2, Sh3bp4, Sh3bp5l, Sh3kbp1, Sh3pxd2a, Sh3tc2, Shank3, Shb, Shf, Shisa4, Shisa5, Shmt1, Shmt2, Shq1, Shroom3, Siae, Sidt1, Siglecg, Sigmar1, Sipa1, Sirpa, Sirpb1b, Sit1, Six5, Skap1, Skic2, Sla, Sla2, Slain1, Slamf6, Slamf9, Slc10a4, Slc11a1, Slc12a4, Slc12a9, Slc14a1, Slc15a3, Slc16a13, Slc16a3, Slc16a6, Slc1a4, Slc20a2, Slc22a16, Slc25a22, Slc25a26, Slc25a3, Slc25a30, Slc25a38, Slc25a4, Slc25a45, Slc26a6, Slc27a3, Slc27a4, Slc28a2, Slc29a4, Slc2a3, Slc2a4, Slc31a2, Slc35a4, Slc35h1, Slc35e1, Slc35f2, Slc38a1, Slc39a13, Slc39a5, Slc3a2, Slc43a2, Slc44a2, Slc4a8, Slc6a13, Slc6a16, Slc7a5, Slc7a6os, Slc9a1, Slc9a8, Slco3a1, Slfn10, Slfn2, Slit2, Slit3, Slmap, Slu7, Slurp1, Smad3, Smarca4, Smarcal1, Smarcc1, Smarcd3, Smc3, Smn1, Smoc2, Smox, Smpd2, Smtn, Smu1, Smyd2, Snai1, Snapc2, Snapc4, Snca, Sncg, Snf8, Snhg11, Snhg8, Snn, Snora69, Snord35b, Snrnp200, Snrpa, Snrpa1, Snrpb, Snrpd1, Snrpd2, Snrpd3, Snrpf, Snrpn, Sntb1, Sntg2, Snw1, Snx12, Snx20, Snx21, Snx27, Snx29, Snx33, Snx8, Snx9, Socs3, Sox17, Sox18, Sox21, Sox4, Sp110, Sp5, Sp6, Spaca7, Spag1, Spag5, Spag7, Sparc, Spata6, Spats2, Speg (PMID 22206623)
- Spen, Spg21, Spg7, Sphk1, Spib, Spic, Spink4, Spire2, Spn, Spns2, Spns3, Spock2, Spon1, Spon2, Spop, Spout1, Spp1, Spsb1, Spsb2, Spsb3, Srbd1, Srgn, Srm, Srp68, Srpk1, Srpk2, Srpk3, Srpra, Srprb, Srpx2, Srrd, Srrm3, Srrt, Srsf1, Srsf4, Ssr2, Sst, St14, St3gal2, St3gal3, St3gal4, St8sia6, Stab1, Stard10, Stat2, Stat3, Stat4, Stat5a, Stat6, Stc2, Steap1, Stimate, Stip1, Whr1, Stmn1, Stmn2, Stmn3, Stn1, Stoml1, Stoml2, Stox2, Stra6, Sts, Stub1, Stx11, Stx1a, Stx4a, Stx5a, Stxbp2, Sugp2, Sulf2, Sult1c1, Sult4a1, Sumf2, Sumo3, Supt20, Supt3, Susd3, Suv39h2, Svep1, Svil, Svopl, Swi5, Syde1, Syf2, Syk, Sympk, Syngr1, Syngr2, Synm, Synpo2, Syp, Syt1, Syt11, Syt12, Syt13, T, Tacc3, Tada2a, Tada3, Taf1, Taf1a, Taf1c, Taf5l, Taf6, Taf6l, Tagln, Tagln3, Tal1, Tamalin, Tanc2, Taok3, Tap1, Tap2, Tars1, Tars2, Tbc1d1, Tbc1d10a, Tbc1d10c, Tbc1d17, Tbc1d4, Tbc1d9b, Tbck, Tbk1, Tbl3, Tbrg4, Tbx1, Tbx2, Tbxas1, Tcaf1, Tcea3, Eloa, Tcerg1, Tcf3, Tcf4, Tcf7, Tcirg1, Tcn2, Tcof1, Tcta, Tctn2, Tdrd5, Tead2, Tec, Telo2, Tenm3, Tenm4, Terf2, Tesc, Tespa1 (PMID 22206623)
- Tex15, Tex261, Tfap2a, Tfe3, Tfec, Tfpt, Tgfb1, Tgfb1i1, Tgfb2, Tgfb3, Tgfbrap1, Tgif1, Tgif2, Tgm2, Tgm4, Thbs1, Thbs2, Thbs3, Thoc3, Thoc5, Thop1, Thra, Thrap3, Thsd1, Thsd4, Thumpd2, Thy1, Tia1, Timm50, Timp1, Tinagl1, Tjp3, Tk2, Tlcd2, Tle3, Tlk2, Tln1, Tln2, Tlr7, Tm9sf4, Tmbim1, Tmem100, Tmem106c, Tmem11, Tmem119, Tmem121, Tmem123, Tmem129, Tmem138, Sting1, Tmem176a, Tmem176b, Tmem192, Tmem201, Tmem204, Tmem214, Tmem219, Tmem238, Tmem242, Tmem259, Tmem38b, Tmem39b, Tmem86b, Tmem88, Tmppe, Tmsb10, Tmt1a2, Tmub2, Tnc, Tnf, Tnfaip2, Tnfaip8l2, Tnfrsf10b, Tnfrsf11b, Tnfrsf12a, Tnfrsf13b, Tnfrsf13c, Tnfrsf18, Tnfrsf19, Tnfrsf1b, Tnfrsf4, Tnk1, Tnk2, Cnot12, Tnni1, Tnni2, Tnnt1, Tnnt2, Tnnt3, Tnpo3, Tns1, Tnxb, Toe1, Tom1, Tomm40, Tomm6, Top2a, Top3a, Tor1b, Tpbg, Tpm1, Tpm2, Tpm3, Tppp3, Tprkb, Tpt1, Tra2a, Trabd, Ift54, Traf3ip3, Traf5, Traip, Trap1, Trappc3, Treml4, Trerf1, Trex1, Trib2, Trib3, Trim10, Trim11, Trim14, Trim15, Trim27, Trim28, Trim29, Trim34a, Trim35, Trim45, Trim8, Trip6, Tyw2, Trmt61a, Trmu, Trp53bp1, Trp53bp2, Trp53i11, Trp53i13, Trp53rkb, Trpc2, Trpc4ap, Trpm2, Trpv2, Trrap, Tsc22d4, Tsen15, Tsfm, Tshz1, Tspan2, Tspan32 (PMID 22206623)
- Tspan33, Tspan5, Tspo, Tspyl3, Eipr1, Ttc1, Ttc17, Ttc22, Ttc27, Ttc28, Ttc7, Ttf1, Tti2, Ttl, Ttll1, Ttll4, Tuba1a, Tuba1c, Tuba4a, Tubb2a, Tubb4a, Tubb5, Tubb6, Tubg1, Tubg2, Tubgcp2, Tubgcp6, Tulp3, Twf2, Twnk, Txndc5, Txnl4a, Txnl4b, Tyk2, Tyro3, Tyrobp, U2af1, U2af2, Uaca, Uba1, Uba5, Ubald2, Ubap2l, Ubc, Ube2c, Ube2f, Ube2g2, Ube2h, Ube2i, Ube2j2, Ube2m, Ube2n, Ube2s, Ube2v1, Ube2z, Ubn1, Ubqln1, Ubqln4, Ubtd1, Ubtf, Ubxn4, Ubxn8, Uchl1, Uck1, Uck2, Ucp2, Uggt1, Unc119, Unc119b, Unc13b, Unc13d, Upf3b, Urm1, Uros, Usf1, Usf2, Uso1, Usp13, Usp18, Usp19, Usp22, Usp24, Usp36, Usp39, Usp42, Usp43, Usp5, Utp6, Utrn, Vac14, Vamp2, Vamp5, Vamp8, Vangl1, Vangl2, Vars1, Vars2, Vasn, Vasp, Vat1, Vav1, Vav2, Vcam1, Vcf1, Vcl, Vcp, Vgll3, Vill, Vip, Vmn1r25, Vmn1r46, Vpreb3, Vps16, Vps18, Vps37c, Vps39, Vps45, Vps52, Vps72, Vrk1, Vsig1, Vstm2l, Vwa1, Vwf, Wars1, Was, Washc2, Wbp1l, Rcc1l, Wdfy4, Wdhd1, Wdr12, Wdr13, Wdr18, Wdr25, Wdr31, Wdr36, Wdr41, Wdr43, Wdr5, Wdr59, Wdr6, Wdr62, Wdr74, Wdr75, Wdr77, Wdr81, Wdr83, Wdr90, Wfdc1 (PMID 22206623)
- Wfdc18, Whamm, Wif1, Wipf1, Ccn4, Wnk2, Wnt5a, Wnt5b, Wnt6, Wnt7b, Wrap53, Wrap73, Wrn, Wsb2, Wwtr1, Xlr4b, Xpc, Xpnpep1, Xpo5, Xpo6, Xrcc2, Xrcc6, Atp23, Xylt2, Yaf2, Yap1, Ybx3, Yipf2, Yipf3, Yju2, Ypel1, Zap70, Zbtb12, Zbtb24, Zbtb47, Zbtb48, Zbtb9, Zc3h13, Zc3h18, Zc3h7a, Zc3h7b, Zcchc12, Zcchc14, Zcchc17, Zcchc18, Zcchc24, Zcchc4, Zdhhc12, Zdhhc2, Zdhhc3, Zdhhc8, Zfhx3, Zfp108, Zfp114, Zfp142, Zfp184, Zfp217, Zfp219, Zfp263, Zfp267, Zfp296, Zfp318, Zfp319, Zfp35, Zfp384, Zfp423, Zfp446, Zfp507, Zfp526, Zfp551, Zfp609, Zfp617, Zfp629, Zfp653, Zfp668, Zfp692, Zfp777, Zfp821, Zfp956, Zfp957, Zkscan5, Zmat5, Zmynd15, Zmynd19, Znfx1, Znhit1, Znrd2, Znrf1, Zpbp2, Zpr1, Zranb2, Zscan2, Zscan21 (PMID 22206623)
- Cdkn2a, Esr1 (PMID 26388957)
- Nos2 (PMID 22982865)
